MNXR204902: reaction in the MetaNetX namespace

Reaction: melibiose + H2O = D-glucose + alpha-D-galactose
Mass and charge balanced.

The same reaction in each source database:
- VMH GALS3: Water + Melibiose => D-glucose + D-Galactose
